EC 1.14.15.34: 20-oxo-5-O-mycaminosyltylactone 23-monooxygenase (BRENDA)
Reaction: 20-oxo-5-O-beta-mycaminosyltylactone + 2 reduced ferredoxin [iron-sulfur] cluster + 2 H+ + O2 = 5-O-beta-mycaminosyltylonolide + 2 oxidized ferredoxin [iron-sulfur] cluster + H2O
Class: Oxidoreductases > Acting on paired donors, with incorporation or reduction of molecular oxygen > With reduced iron-sulfur protein as one donor, and incorporation of one atom of oxygen into the other donor
Synonyms: chmH, EC 1.14.13.186, TylH, tylH1
MetaCyc pathways: tylosin biosynthesis

Protein:
- Streptomyces fradiae [Baltz 1981]
- tylH1 (Q9ZHQ1); Streptomyces fradiae [Reeves 2004]

Natural substrates and products:
- 20-oxo-5-O-beta-mycaminosyltylactone + 2 reduced ferredoxin [iron-sulfur] cluster + 2 H+ + O2 -> 5-O-beta-mycaminosyltylonolide + 2 oxidized ferredoxin [iron-sulfur] cluster + H2O (the enzyme is involved in the biosynthetic pathway of the macrolide antibiotic tylosin, which is produced by several species of Streptomyces); Streptomyces fradiae [Reeves 2004]

Substrates and products:
- 20-oxo-5-O-beta-mycaminosyltylactone + 2 reduced ferredoxin [iron-sulfur] cluster + 2 H+ + O2 -> 5-O-beta-mycaminosyltylonolide + 2 oxidized ferredoxin [iron-sulfur] cluster + H2O; Streptomyces fradiae [Reeves 2004]

Function:
- physiological function (the tylH mutant, which is blocked in the oxidation of C-23 methyl to hydroxymethyl, is capable of carrying out all other biosynthetic steps except addition of 6-deoxy-D-allose and subsequent O-methylations and produces the biologically active compound 23-deoxydemycinosyl tylosine. A tyID tylH lacking double mutant, blocked specifically in the biosynthesis of 6-deoxy-D-allose and in specific oxidation of tylactone, accumulates 23-deoxydemycinosyl tylosin and therefore cannot oxidize the C-23 methyl position of lactone); Streptomyces fradiae [Baltz 1981]

Names used:
- chmH; Streptomyces fradiae [Reeves 2004]
- TylH; Streptomyces fradiae [Baltz 1981]
- tylH1; Streptomyces fradiae [Reeves 2004]

References:
[Reeves 2004] Reeves, C.D.; Ward, S.L.; Revill, W.P.; Suzuki, H.; Marcus, M.; Petrakovsky, O.V.; Marquez, S.; Fu, H.; Dong, S.D.; Katz, L. Production of hybrid 16-membered macrolides by expressing combinations of polyketide synthase genes in engineered Streptomyces fradiae hosts (2004), Chem. Biol., 11, 1465-1472.
[Baltz 1981] Baltz, R.; Seno, E. Properties of Streptomyces fradiae mutants blocked in biosynthesis of the macrolide antibiotic tylosin (1981), Antimicrob. Agents Chemother., 20, 214-225.